candesartan cilexetil
Rattus norvegicus, Comparative Toxicogenomics Database, MeSH C077793

Candesartan cilexetil results in increased expression of protein:
- Ace2, Agtr2, Atp2a2, Bcl2, Bcl2l1, Mas1 (PMID 22120037)
- Mfn2 (PMID 25464244)

Candesartan cilexetil results in decreased expression of mRNA:
- Myh7, Nppb, Tgfb1 (PMID 15667801)
- Cyp11b2 (PMID 11086231)

Candesartan cilexetil results in decreased expression of protein:
- Ern1, Hspa5, Traf2 (PMID 22120037)

Candesartan cilexetil results in increased expression of mRNA:
- Mfn2 (PMID 25464244)
- Nos1 (PMID 7533141)
- Nos3 (PMID 18551021)

Candesartan cilexetil results in increased expression of protein modified form:
- Agt (PMID 22120037)

Candesartan cilexetil results in decreased activity of protein:
- Sod2 (PMID 27085127)

Interactions in context:
- candesartan cilexetil inhibits the reaction [sodium arsenite results in increased expression of AGT protein modified form] (PMID 27889505)
- candesartan cilexetil promotes the reaction [Methamphetamine results in increased expression of AGT protein] (PMID 33421459)
- candesartan cilexetil binds to and results in decreased activity of AGTR1A protein (PMID 15667801)
- candesartan cilexetil inhibits the reaction [sodium arsenite results in increased expression of CCN2 protein] (PMID 27889505)
- candesartan cilexetil inhibits the reaction [sodium arsenite results in increased expression of COL3A1 protein] (PMID 27889505)
- candesartan cilexetil inhibits the reaction [Mercuric Chloride results in increased expression of EDN1 mRNA] (PMID 9853001)
- candesartan cilexetil inhibits the reaction [Isoproterenol results in increased expression of IGF1 mRNA] (PMID 10547078)
- candesartan cilexetil inhibits the reaction [Isoproterenol results in increased expression of IGF1 protein] (PMID 10547078)
- candesartan cilexetil inhibits the reaction [Mercuric Chloride results in increased expression of NOS2 mRNA] (PMID 9853001)
- candesartan cilexetil inhibits the reaction [Methamphetamine results in increased expression of PLCB1 protein] (PMID 33421459)
- candesartan cilexetil inhibits the reaction [sodium arsenite results in increased expression of SMAD3 protein modified form] (PMID 27889505)
- candesartan cilexetil inhibits the reaction [sodium arsenite results in increased expression of SMAD4 protein] (PMID 27889505)
- candesartan cilexetil inhibits the reaction [sodium arsenite results in increased expression of TGFBR2 protein] (PMID 27889505)

Effects on cell and tissue processes:
- candesartan cilexetil inhibits the reaction [sodium arsenite results in increased angiotensin-activated signaling pathway], in Aorta, Thoracic (PMID 27889505)
- candesartan cilexetil inhibits the reaction [Methamphetamine results in increased apoptotic process], in Hippocampus (PMID 33421459)
- candesartan cilexetil inhibits the reaction [Methamphetamine results in increased apoptotic process], in Prefrontal Cortex (PMID 33421459)
- candesartan cilexetil inhibits the reaction [Methamphetamine results in decreased cellular metabolic process], in PC12 Cells (PMID 33421459)
- candesartan cilexetil inhibits the reaction [Methamphetamine results in decreased cognition] (PMID 33421459)
- candesartan cilexetil inhibits the reaction [[Methamphetamine affects lipid catabolic process] which results in increased abundance of Malondialdehyde], in Brain (PMID 33421459)
- candesartan cilexetil results in decreased lipid oxidation, in Aorta, Muscle, Smooth, Vascular (PMID 25464244)
- [candesartan cilexetil results in decreased lipid oxidation] which results in decreased abundance of Malondialdehyde, in Aorta, Muscle, Smooth, Vascular (PMID 25464244)
- candesartan cilexetil inhibits the reaction [Methamphetamine results in increased locomotion involved in locomotory behavior] (PMID 33421459)
- candesartan cilexetil inhibits the reaction [[Methamphetamine affects NADP biosynthetic process] which results in increased abundance of NADP], in Brain (PMID 33421459)
- candesartan cilexetil results in increased negative regulation of nitric oxide biosynthetic process, in Heart (PMID 27085127)
- candesartan cilexetil results in increased negative regulation of Ras protein signal transduction, in Aorta, Muscle, Smooth, Vascular (PMID 25464244)
- candesartan cilexetil results in increased negative regulation of superoxide anion generation, in Aorta, Muscle, Smooth, Vascular (PMID 25464244)
- candesartan cilexetil inhibits the reaction [[Methamphetamine affects nitric oxide metabolic process] which results in increased abundance of Nitric Oxide], in Brain (PMID 33421459)
- candesartan cilexetil inhibits the reaction [sodium arsenite results in increased positive regulation of collagen biosynthetic process], in Aorta, Thoracic (PMID 27889505)
- candesartan cilexetil inhibits the reaction [sodium arsenite results in increased positive regulation of ERK1 and ERK2 cascade], in Aorta, Thoracic (PMID 27889505)
- candesartan cilexetil results in increased positive regulation of glutathione peroxidase activity, in Aorta, Muscle, Smooth, Vascular (PMID 25464244)
- candesartan cilexetil results in increased positive regulation of mitochondrial membrane potential, in Heart (PMID 27085127)
- candesartan cilexetil results in increased positive regulation of superoxide dismutase activity, in Aorta, Muscle, Smooth, Vascular (PMID 25464244)
- candesartan cilexetil inhibits the reaction [sodium arsenite results in increased positive regulation of systemic arterial blood pressure], in Cardiovascular System (PMID 27889505)
- candesartan cilexetil results in decreased positive regulation of systemic arterial blood pressure, in Cardiovascular System (PMID 27889505)
- candesartan cilexetil inhibits the reaction [sodium arsenite results in increased positive regulation of transforming growth factor beta production], in Aorta, Thoracic (PMID 27889505)
- candesartan cilexetil inhibits the reaction [sodium arsenite results in decreased Ras protein signal transduction], in Aorta, Thoracic (PMID 27889505)
- candesartan cilexetil inhibits the reaction [[Methamphetamine affects reactive oxygen species metabolic process] which results in increased abundance of Reactive Oxygen Species], in PC12 Cells, Intracellular Space (PMID 33421459)
- candesartan cilexetil results in decreased regulation of blood pressure, in Cardiovascular System (PMID 10968199, 15561744)
- candesartan cilexetil results in decreased regulation of blood pressure, in Arteries (PMID 11518847)
- pirfenidone promotes the reaction [candesartan cilexetil results in decreased regulation of blood pressure], in Cardiovascular System (PMID 15561744)
- candesartan cilexetil results in increased regulation of heart rate, in Heart (PMID 11518847)
- candesartan cilexetil inhibits the reaction [Methamphetamine results in decreased response to environmental enrichment] (PMID 33421459)
